# AgaR regulon

Organism: Vibrio fischeri ES114
Source: RegPrecise 3
Regulator type: Transcription factor
Regulation mode: repressor
Size: 9 genes in 2 operons
Method: comparative genomics reconstruction; positions are relative to the first gene's start codon

Regulated operons:
- agaY. Site: AAAACA-(15)-CGAAAG at -180 (score 6.5). Genes: agaY (VF_A0989): Tagatose-1,6-bisphosphate aldolase AgaY (EC 4.1.2.-).
- agaR2-agaZ-agaS-agaV-II-agaW-II-agaE-II-agaF-II-agaA. Site: GTAAGG-(16)-CGAAAG at -60 (score 6.4). Genes: agaR2 (VF_A1006): Transcriptional repressor of N-acetylgalactosamine utilization, DeoR family; agaZ (VF_A1005): Tagatose-6-phosphate kinase (EC 2.7.1.144); agaS (VF_A1004): Galactosamine-6-phosphate isomerase (EC 5.3.1.-); agaV-II (VF_A1003): PTS system, N-acetylgalactosamine-specific IIB component (EC 2.7.1.69); agaW-II (VF_A1002): PTS system, N-acetylgalactosamine-specific IIC component (EC 2.7.1.69); agaE-II (VF_A1001): PTS system, N-acetylgalactosamine-specific IID component (EC 2.7.1.69); agaF-II (VF_A1000): PTS system, N-acetylgalactosamine- and galactosamine-specific IIA component (EC 2.7.1.69); agaA (VF_A0999): N-acetylgalactosamine-6-phosphate deacetylase (EC 3.5.1.25).

Biological process: N-acetylgalactosamine utilization
Effector: N-acetylgalactosamine-6-phosphate; Galactosamine-6-phosphate
Regulator family: DeoR
Regulator locus tag: VF_A1006
Regulog: AgaR - Vibrionales
